# N-tert-Butyloxycarbonyl-deacetyl-leupeptin
KEGG compound C11604
Also called: N-t-Boc-deacetyl-leupeptin

Properties
Formula: C23H44N6O5
Exact mass: 484.3373
Mol weight: 484.6327

Cross-references
PubChem: 13769
ChEBI: 7352
NIKKAJI: J2.775.246B
